Reaction: lanosterol [side 1] = lanosterol [side 2]
Mass and charge balanced. Transport between compartments.
Compounds:
- lanosterol (MNXM736942; chebi:16521), C30H50O, charge 0, SMILES CC(C)=CCC[C@@H](C)[C@H]1CC[C@@]2(C)C3=C(CC[C@]12C)[C@@]1(C)CC[C@H](O)C(C)(C)[C@@H]1CC3

The same reaction in each source database:
- BiGG: Lanosterol C30H50O [model boundary] = Lanosterol C30H50O [extracellular]
- BiGG: Lanosterol C30H50O [cytosol] = Lanosterol C30H50O [extracellular]
- BiGG: Lanosterol C30H50O [cytosol] = Lanosterol C30H50O [endoplasmic reticulum]
- BiGG: Lanosterol C30H50O [peroxisome] = Lanosterol C30H50O [endoplasmic reticulum]
- ModelSEED: Lanosterol [outside] = Lanosterol [inside]
- VMH: lanosterol [extracellular] => lanosterol [cytosol]
- VMH: lanosterol [cytosol] => lanosterol [extracellular]
- VMH: lanosterol [extracellular] => lanosterol [periplasm]
- VMH: lanosterol [periplasm] => lanosterol [cytosol]
- VMH: lanosterol [endoplasmic reticulum] => lanosterol [cytosol]
- VMH: lanosterol [endoplasmic reticulum] => lanosterol [peroxisome]

Names: Lanosterol exchange; Lanosterol reversible transport; Transport of Lanosterol, Endoplasmic Reticulum; Postulated transport reaction; ATP-dependent permease AUS1; AUS1_3

Source identifiers: BiGG EX_lanost_e, BiGG LANOSTt, BiGG LANOSTtr, BiGG r0988, ModelSEED rxn12860, VMH LANOSTt, VMH LANOSTte, VMH LANOSTtex, VMH LANOSTtpp, VMH LANOSTtr, VMH r0988
MetaNetX MNXR101014
